Published model mus_musculus: superpathway of ergosterol biosynthesis I
Organism: an organism that the file does not name
1 reaction.
The model file names no subsystems; reactions are grouped by the subsystem or pathway that their identifiers have in BiGG, VMH, KEGG or MetaCyc, so a group may be only a fragment of its pathway.

1. Squalene synthase
   NADPH + H+ + 2 trans,trans-Farnesyl diphosphate -> 2 Pyrophosphate + Squalene  (cytosol)